Relations of Homo sapiens CEACAM6 in Comparative Toxicogenomics Database, through Pathway Commons
This database curates links between chemicals and genes. Its gene-to-gene pairs are inferred by rule, often only because both genes are linked to the same chemical, so the cited papers may not show a direct effect.

CEACAM6 has its expression controlled by BMP4 [PMID 34480604]; CSF3 [PMID 27737899]; EGF [PMID 34480604]; FGF1 [PMID 34480604]; FGF2 [PMID 34480604]; FGF9 [PMID 34480604]; HGF [PMID 34480604]; INHBA [PMID 34480604]; NAT10 [PMID 35877022]; WNT3A [PMID 34480604].
CEACAM6 is affected by 1-methylphenanthrene [PMID 17690111]; 17beta-estradiol [PMID 17404688, 19619570, 25321415]; 2,3,7,8-tetrachlorodibenzodioxine [PMID 18061397, 19619570]; 3-isobutyl-1-methyl-7H-xanthine [PMID 16997883]; 5-aza-2'-deoxycytidine [PMID 18845559]; 8-Br-cAMP [PMID 16997883]; Arsenic [PMID 28793237]; CGP 52608 [PMID 28238834]; CHIR 99021 [PMID 34480604]; L-ascorbic acid [PMID 34480604]; L-ascorbic acid 2-phosphate [PMID 34480604]; N(alpha)-methyl-L-tryptophan [PMID 31054353]; S-(1,2-dichlorovinyl)-L-cysteine [PMID 35811015]; Tanshinone I [PMID 15849732]; XAV939 [PMID 34480604]; all-trans-retinoic acid [PMID 23830798, 33167477]; arotinoid acid [PMID 34480604]; azaspiracid [PMID 28939011]; benzo[a]pyrene [PMID 17690111, 18061397, 27901495]; butanal [PMID 26079696]; cadmium atom [PMID 35301059]; calcitriol [PMID 14996990, 26485663]; clothianidin [PMID 31626844]; cobalt dichloride [PMID 19376846]; cortisol [PMID 34480604].
CEACAM6 is affected by dexamethasone [PMID 16997883]; dibenzo[a,l]pyrene [PMID 17690111]; dimethylarsinic acid [PMID 28793237]; lipopolysaccharide [PMID 35811015]; methotrexate [PMID 17400583]; nickel atom [PMID 25583101]; ozone [PMID 31476115]; paraquat [PMID 34097952]; progesterone [PMID 17404688]; rotenone [PMID 29955902]; silicon dioxide [PMID 25895662]; sodium arsenite [PMID 34032870]; tamibarotene [PMID 27737899]; tetrathiomolybdate(2-) [PMID 37290678]; zinc dichloride [PMID 18947441]; zoledronic acid [PMID 24714768].
CEACAM6 is in a complex with RORA.